Drug: Triflupromazine hydrochloride (JAN/USP)
KEGG drug D00800
Also called: Vesprin (TN)

Properties
Formula: C18H19F3N2S. HCl
Exact mass: 388.0988
Mol weight: 388.88

Efficacy
Antipsychotic, Dopamine D2 receptor antagonist

Targets
DRD2

Pathways of the targets
Neuroactive ligand-receptor interaction (hsa04080)
Dopaminergic synapse (hsa04728)

Class
Neuropsychiatric agent
DG01478  Dopamine antagonist
DG01474  Dopamine D2-receptor antagonist
DG03200  Antipsychotic agent
DG01905  Phenothiazine antipsychotics

Classification
Anatomical Therapeutic Chemical (ATC) classification > N NERVOUS SYSTEM > N05 PSYCHOLEPTICS > N05A ANTIPSYCHOTICS > N05AA Phenothiazines with aliphatic side-chain > N05AA05 Triflupromazine
Drug groups > Neuropsychiatric agent > DG01478  Dopamine antagonist > DG01474  Dopamine D2-receptor antagonist > DG00871  Triflupromazine
Drug groups > Neuropsychiatric agent > DG03200  Antipsychotic agent > DG01905  Phenothiazine antipsychotics > DG00871  Triflupromazine
Target-based classification of drugs > G Protein-coupled receptors > Rhodopsin family > Dopamine > DRD2

Comment
Phenothiazine derivative
ATC code: N05AA05
Chemical structure group: DG00871

Cross-references
CAS: 1098-60-8
PubChem: 7847865
ChEBI: 9712
LigandBox: D00800
J-GLOBAL: J349.680E
